ATP synthase subunit alpha (atpA, b3734, UniProt P0ABB0); also called ATP synthase F1 sector subunit alpha, F-ATPase subunit alpha

Organism: Escherichia coli K-12 MG1655
EC: 7.1.2.2
Location: Cell inner membrane; Peripheral membrane protein
General function: Involved in ATP binding
Specific function: Produces ATP from ADP in the presence of a proton gradient across the membrane. The alpha chain is a regulatory subunit

Reactions:
ADP + Phosphate + 4 Hydrogen ion + Heme + Nickel(2+) + Iron chelate + Taurine + Molybdate + Magnesium + Fe3+ + Potassium + Polyamine + vitamin B12 + Sulfate + glycerol-3-phosphate + Phosphonate + D-Maltose <=> Adenosine triphosphate + 3 Hydrogen ion + Water (R00086; PMID 21988831)
Adenosine diphosphate + Phosphate + 4 Hydrogen ion + ADP <=> Water + 3 Hydrogen ion + Adenosine triphosphate
Adenosine triphosphate + Water + H(+)(In) => ADP + Inorganic phosphate + H(+)(Out)

Pathways:
Oxidative phosphorylation (PW000919); purine nucleotides de novo biosynthesis (PW000910); purine nucleotides de novo biosynthesis 1435709748 (PW000960); purine nucleotides de novo biosynthesis 2 (PW002033)

Metabolites:
Adenosine triphosphate; ADP; Hydrogen ion; Inorganic phosphate; Phosphate; Water

Gene Ontology:
Component: macromolecular complex; protein complex; proton-transporting ATP synthase complex, catalytic core F(1); proton-transporting two-sector ATPase complex; proton-transporting two-sector ATPase complex, catalytic domain
Function: adenyl nucleotide binding; adenyl ribonucleotide binding; ATP binding; binding; catalytic activity; cation transmembrane transporter activity; hydrogen ion transmembrane transporter activity; hydrogen ion transporting ATP synthase activity, rotational mechanism; hydrolase activity; hydrolase activity, acting on acid anhydrides; hydrolase activity, acting on acid anhydrides, catalyzing transmembrane movement of substances; inorganic cation transmembrane transporter activity; ion transmembrane transporter activity; monovalent inorganic cation transmembrane transporter activity; nucleoside binding; proton-transporting ATPase activity, rotational mechanism; purine nucleoside binding; substrate-specific transmembrane transporter activity; transmembrane transporter activity; transporter activity
Process: ATP biosynthetic process; ATP metabolic process; ATP synthesis coupled proton transport; cellular nitrogen compound metabolic process; establishment of localization; hydrogen transport; metabolic process; nitrogen compound metabolic process; nucleobase, nucleoside and nucleotide metabolic process; nucleobase, nucleoside, nucleotide and nucleic acid metabolic process; nucleoside phosphate metabolic process; nucleotide metabolic process; proton transport; purine nucleoside triphosphate biosynthetic process; purine nucleoside triphosphate metabolic process; purine nucleotide biosynthetic process; purine nucleotide metabolic process; purine ribonucleoside triphosphate biosynthetic process; purine ribonucleoside triphosphate metabolic process; transport

References:
PMID 9278503, PMID 7686882, PMID 6272228, PMID 10570135, PMID 16738553, PMID 6301339, PMID 6277310, PMID 9298646, PMID 6278247, PMID 2903146, PMID 2868922, PMID 16079137, PMID 6395859